RHEA:35119: demethoxycurcumin synthase

Enzyme classification: EC 2.3.1.219, demethoxycurcumin synthase
Equation: (4-coumaroyl)acetyl-CoA + 4-coumaroyl-CoA + H2O = bisdemethoxycurcumin + CO2 + 2 CoA
Left side:
- (4-coumaroyl)acetyl-CoA [(4-coumaroyl)acetyl-CoA(4−)]: CHEBI:71211; formula C32H40N7O19P3S, charge -4; SMILES CC(C)(COP(=O)([O-])OP(=O)([O-])OC[C@H]1O[C@@H](n2cnc3c(N)ncnc32)[C@H](O)[C@@H]1OP(=O)([O-])[O-])[C@@H](O)C(=O)NCCC(=O)NCCSC(=O)CC(=O)C=Cc1ccc(O)cc1
- 4-coumaroyl-CoA [4-coumaroyl-CoA(4−)]: CHEBI:57355; formula C30H38N7O18P3S, charge -4; SMILES CC(C)(COP(=O)([O-])OP(=O)([O-])OC[C@H]1O[C@@H](n2cnc3c(N)ncnc32)[C@H](O)[C@@H]1OP(=O)([O-])[O-])[C@@H](O)C(=O)NCCC(=O)NCCSC(=O)C=Cc1ccc(O)cc1
- H2O [water]: CHEBI:15377; formula H2O, charge 0; SMILES O
Right side:
- bisdemethoxycurcumin: CHEBI:71045; formula C19H16O4, charge 0; SMILES O=C(/C=C/c1ccc(O)cc1)CC(=O)/C=C/c1ccc(O)cc1
- CO2 [carbon dioxide]: CHEBI:16526; formula CO2, charge 0; SMILES O=C=O
- 2 x CoA [coenzyme A(4−)]: CHEBI:57287; formula C21H32N7O16P3S, charge -4; SMILES CC(C)(COP(=O)([O-])OP(=O)([O-])OC[C@H]1O[C@@H](n2cnc3c(N)ncnc32)[C@H](O)[C@@H]1OP(=O)([O-])[O-])[C@@H](O)C(=O)NCCC(=O)NCCS
Reaction SMILES (left to right): CC(C)(COP(=O)([O-])OP(=O)([O-])OC[C@H]1O[C@@H](N2C=NC3=C2N=CN=C3N)[C@H](O)[C@@H]1OP(=O)([O-])[O-])[C@@H](O)C(=O)NCCC(=O)NCCSC(=O)CC(=O)C=CC1=CC=C(O)C=C1.CC(C)(COP(=O)([O-])OP(=O)([O-])OC[C@H]1O[C@@H](N2C=NC3=C2N=CN=C3N)[C@H](O)[C@@H]1OP(=O)([O-])[O-])[C@@H](O)C(=O)NCCC(=O)NCCSC(=O)C=CC1=CC=C(O)C=C1.[H]O[H]>>O=C(/C=C/C1=CC=C(O)C=C1)CC(=O)/C=C/C1=CC=C(O)C=C1.O=C=O.CC(C)(COP(=O)([O-])OP(=O)([O-])OC[C@H]1O[C@@H](N2C=NC3=C2N=CN=C3N)[C@H](O)[C@@H]1OP(=O)([O-])[O-])[C@@H](O)C(=O)NCCC(=O)NCCS.CC(C)(COP(=O)([O-])OP(=O)([O-])OC[C@H]1O[C@@H](N2C=NC3=C2N=CN=C3N)[C@H](O)[C@@H]1OP(=O)([O-])[O-])[C@@H](O)C(=O)NCCC(=O)NCCS
Status: approved, chemically balanced.
Gene Ontology function: GO:0102103 demethoxycurcumin synthase activity
Cross-references: MetaCyc RXN-11223; KEGG R08809

Enzymes curated in Swiss-Prot (1 proteins, 1 organisms):
- Curcuma longa (Turmeric) (Curcuma domestica): CURS3, Curcumin synthase 3 (C6L7V9; experimental; PMID:19622354)

Literature: PMID:19622354
